SynGO synapse annotation of Rgs7bp
GO-CAM causal activity model. Organism: Mus musculus.
Rationale: Results section: "RGS9-2 colocalizes with R7BP at postsynaptic sites of striatal neurons" -Literal: "Although the postembedding procedure is less sensitive and does not provide perfect ultrastructural preservation, it is the only suitable method for unequivocal localization of proteins at synaptic sites (for detailed discussion, see Lujan, 2004). Data presented in Figure 2 establishes that strong immunoreactivity for both R7BP and RGS9-2 is observed at postsynaptic densities of excitatory synapses in which they are found to colocalize." Fig.3: "RGS9-2 and R7BP share the same subcellular localization in striatum" - " A-C, Immunoparticles for RGS9-2 were detected associated or close (arrows) to the extrasynaptic plasma membrane of dendritic shafts (Den) and dendritic spines (s) establishing excitatory asynapses with axon terminals (b). Some immunoparticles for RGS9-2 were also detected intracellularly (crossed arrows) associated with intracellular membranes of dendritic shafts and spines. To a lesser extent, RGS9-2 immunoparticles were detected at presynaptic sites associated with the plasma membrane of axon terminals (b) (arrowheads)." R7BP; Rgs7bp is a palmitoylated protein with a known membrane association via this lipid anchor: [Uniprot] "When palmitoylated, it targets the R7-Gbeta5 complexes to the plasma membrane, leading to inhibit G protein alpha subunits. When it is unpalmitoylated, the R7-Gbeta5 complexes undergo a nuclear/cypolasmic shuttling.". Experimental description: Materials and methods section: "Immunogold electron microscopy" -Literal: "Electron microscopic examination of immunoreactivity for RGS9-2 and R7BP in the striatum of WT and RGS9-2 KO and R7BP KO mice was performed as described previously...."

Annotated activities:
1. activity of Rgs7bp [PMID 18094251]
   occurs in: postsynaptic density membrane (part of glutamatergic synapse (part of striatum)) [PMID 18094251]

Gene products: Rgs7bp